Regulon: HutC regulon
Species: Silicibacter pomeroyi DSS-3
Database: RegPrecise 3
Biological process: Histidine utilization
Effector: cis-Urocanic acid
Regulator family: GntR/Others
Regulator locus tag: SPO2190
Regulog: HutC - Rhodobacterales
Regulator type: Transcription factor
Regulation mode: repressor
Size: 6 genes in 2 operons
Method: comparative genomics reconstruction; positions are relative to the first gene's start codon

Regulated operons:
Operon hutI-hutH-hutG-hutU-hutF
  Sites: AATTTATGTATACAAATC at -48 (score 4.3); TTTATGTATACAAATCGA at -46 (score 4)
  hutI (SPO2191): Imidazolonepropionase (EC 3.5.2.7)
  hutH (SPO2192): Histidine ammonia-lyase (EC 4.3.1.3)
  hutG (SPOA0448): N-formylglutamate deformylase (EC 3.5.1.68)
  hutU (SPO2193): Urocanate hydratase (EC 4.2.1.49)
  hutF (SPO2194): Formiminoglutamic iminohydrolase (EC 3.5.3.13)
Operon hutC
  Sites: TTTATGTCCAGTCATAAA at -133 (score 4.6); TCGATTTGTATACATAAA at -51 (score 4); GATTTGTATACATAAATT at -49 (score 4.3)
  hutC (SPO2190): Histidine utilization repressor, GntR family
